MNXR192879: reaction in the MetaNetX namespace

Reaction: a holo [ClbJ non-ribosomal peptide synthase] (MNXM1134227) + L-cysteinyl-5'-AMP (MNXM7232) = L-cysteinyl-[ClbJ non-ribosomal peptide synthase] (MNXM1134258) + H(+) (MNXM1) + AMP (MNXM728294)
Mass and charge balanced.

The same reaction in each source database:
- MetaCyc RXN-21118: (L-cysteinyl)adenylate + a holo [ClbJ non-ribosomal peptide synthase] => L-cysteinyl-[ClbJ non-ribosomal peptide synthase] + AMP + H+
